Automatic matches of the figure's words to Homo sapiens gene names (unchecked): APOB, SAA4, APOM, ALB, APOE, ORM2, APOH, A2M, CDH2, CYB5A, IKZF2, GRN, NFIC, PLOD2, ALDOA, GAN, BMX

Caption: Functional pathway enrichment analysis of molecules differentially expresses in CRC versus HC stool samples in cohort I using Gene Ontology, biological processes, KEGG pathway, and protein–protein interaction networks. Of 2000 proteins assayed using the L2000 screen, 116 proteins were significantly different between CRC and HC stools in cohort I. Of the 116 proteins, 45 proteins expressed FC > 2 in CRC when compared with HC. A–C, Gene Ontology analysis was plotted for the top 10 proteins in CRC versus HC stool. Molecular function, biological process, and KEGG pathways are plotted for molecules with significant p value (p < 0.05) and in the order of fold enrichment. The magnitude of the dots represents the total number of genes fitting to the annotation term, and the color of the dots is illustrative of –log10FDR value. D and E, protein–protein interaction networks were created for the top 116 proteins with p < 0.05 (CRC versus HC in cohort I) using the Cytoscape stringApp with a confidence cutoff of 0.4. MODE clustering was performed, and the two largest clusters are shown. The color of each node corresponds to the FC. Nodes with an FC less than two range in color from blue to purple, whereas those with an FC greater than two range from pink to red. The confidence score of each interaction is displayed as the edge thickness and opacity. Reactome pathway analysis of the dysregulated proteins indicate over-representation of the following functional pathways: post-translational protein phosphorylation, binding and uptake of ligands by scavenger receptors, regulation of insulin-like growth factor (IGF) transport, hemostasis, post-translational protein phosphorylation, and platelet degranulation in CRC. F and G, the top transcription factor regulator (F) and top signaling molecule regulator (G) identified for the top 116 proteins with p < 0.05 (CRC versus HC in cohort I) are shown, identified using the iRegulon plugin. Nodes with an FC less than two range in color from blue to purple, whereas those with an FC greater than two range from pink to red. CRC, colorectal cancer; FC, fold change; FDR, false discovery rate; HC, healthy control; KEGG, Kyoto Encyclopedia of Genes and Genomes
Paper: High Accuracy Stool Biomarkers of Precancerous Colorectal Cancer Identified Using a 2000-Plex Immunoproteomic Screen. Kamala Vanarsa, et al. Mol Cell Proteomics. 2026 Mar;25(3). PMC13019079, F1
Pathway figure: Functional pathway enrichment analysis of molecules differentially expresses in CRC versus HC stool samples in cohort I using Gene Ontology, biological processes, KEGG pathway, and protein–protein interaction networks
